Reaction: 2,4-diamino-6-nitrotoluene = 4-amino-2-hydroxylamino-6-nitrotoluene
Not balanced or not checked.
Compounds:
- 2,4-diamino-6-nitrotoluene (MNXM2914; chebi:19342), C7H9N3O2, charge 0, SMILES CC1=C([N+](=O)[O-])C=C(N)C=C1N
- 4-amino-2-hydroxylamino-6-nitrotoluene (MNXM5539; chebi:20307), C7H9N3O3, charge 0, SMILES CC1=C([N+](=O)[O-])C=C(N)C=C1NO

The same reaction in each source database:
- KEGG: 4-Amino-2-hydroxylamino-6-nitrotoluene <=> 2,4-Diamino-6-nitrotoluene
- ModelSEED: 4-Amino-2-hydroxylamino-6-nitrotoluene = 2,4-Diamino-6-nitrotoluene

Names: R08049

Source identifiers: KEGG R08049, ModelSEED rxn07839
MetaNetX MNXR111630
